Organism: Mus musculus
Source: TRRUST v2
Content: regulatory links found by sentence-based text mining and checked by hand

Activated targets (1):
- Otx2 (orthodenticle homeobox 2): PMID 22090505

Transcription factor: Rax (retina and anterior neural fold homeobox)
